Organism: Brucella canis (strain ATCC 23365 / NCTC 10854 / RM-666)

Member: 2-dehydro-3-deoxyphosphooctonate aldolase, gene kdsA (BCAN_A1152), UniProt A9M5E6, EC 2.5.1.55
  D-arabinose 5-phosphate + phosphoenolpyruvate + H2O = 3-deoxy-alpha-D-manno-2-octulosonate-8-phosphate + phosphate [RHEA:14053]
  Location: Cytoplasm
  Evidence for the pathway: by sequence model
Member: 3-deoxy-manno-octulosonate cytidylyltransferase, gene kdsB (BCAN_A0040), UniProt A9M6P3, EC 2.7.7.38
  3-deoxy-alpha-D-manno-oct-2-ulosonate + CTP = CMP-3-deoxy-beta-D-manno-octulosonate + diphosphate [RHEA:23448]
  Location: Cytoplasm
  Function: Activates KDO (a required 8-carbon sugar) for incorporation into bacterial lipopolysaccharide in Gram-negative bacteria.
  Evidence for the pathway: by sequence model

Pathway: lipopolysaccharide biosynthesis (bacterial outer membrane biogenesis) in Brucella canis (strain ATCC 23365 / NCTC 10854 / RM-666).
